A biosynthetic gene cluster
Organism: Claviceps purpurea 20.1 (NCBI taxon 1111077)
Biosynthetic class: PKS
Locus: CAGA01000032.1, positions 145282-181985
Annotation: completeness unknown, quality questionable.

Genes, in cluster order
- CPUR_05422 (CCE31569.1): probable aflatoxin efflux pump AFLT. predicted role: transport
- CPUR_05423 (CCE31570.1): related to maackiain detoxification protein 1. predicted role: other
- CPUR_05424 (CCE31571.1): uncharacterized protein. predicted role: biosynthetic, additional
- CPUR_05425 (CCE31572.1): uncharacterized protein
- CPUR_05426 (CCE31573.1): uncharacterized protein
- CPUR_05427 (CCE31574.1): uncharacterized protein
- CPUR_05428 (CCE31575.1): probable scytalone dehydratase
- CPUR_05429 (CCE31576.1): probable tetrahydroxynaphthalene reductase. predicted role: biosynthetic, additional; domain order PKS_KR
- CPUR_05430 (CCE31577.1): uncharacterized protein
- CPUR_05431 (CCE31578.1): related to phenol 2-monooxygenase. predicted role: biosynthetic, additional; domains DAO
- CPUR_05432 (CCE31579.1): o-methyltransferase that catalyse the methylation of nor-rubrofusarin resulting in formation of rubrofusarin. predicted role: biosynthetic, additional
- CPUR_05433 (CCE31580.1): uncharacterized protein
- CPUR_05434 (CCE31581.1): uncharacterized protein
- CPUR_05435 (CCE31582.1): uncharacterized protein
- CPUR_05436 (CCE31583.1): uncharacterized protein. predicted role: biosynthetic, additional
- CPUR_05437 (CCE31584.1): polyketide synthase that catalyse the condensation of one acetyl-CoA and six malonyl-CoA resulting in formation of nor-rubrofusarin. predicted role: biosynthetic; domain order SAT - PKS_KS(Iterative-KS) - PKS_AT - PT - ACP

References: PMID 28955461, doi:10.1186/s40694-016-0020-z

This cluster makes Secalonic acid B, Secalonic acid A, Secalonic acid C, Endocrocin and 1 more (MIBiG BGC0001886).

Compounds
- Secalonic acid B: C32H30O14, 638.1636 Da; class Polycyclic polyketide; SMILES C[C@H]1CC(=O)C2=C(C3=C(C=CC(=C3O)C4=C(C5=C(C=C4)O[C@]6([C@H]([C@H](CC(=O)C6=C5O)C)O)C(=O)OC)O)O[C@]2([C@H]1O)C(=O)OC)O; structure evidence: NMR [doi:10.1186/s40694-016-0020-z]; database ids npatlas:NPA019213
- Secalonic acid A: C32H30O14, 638.6000 Da; class Polycyclic polyketide; SMILES C[C@@H]1CC(=O)C2=C(C3=C(C=CC(=C3O)C4=C(C5=C(C=C4)O[C@@]6([C@H]([C@@H](CC(=O)C6=C5O)C)O)C(=O)OC)O)O[C@@]2([C@H]1O)C(=O)OC)O; structure evidence: NMR [doi:10.1186/s40694-016-0020-z]
- Secalonic acid C: C32H30O14, 638.6000 Da; class Polycyclic polyketide; SMILES C[C@@H]1CC(=O)C2=C(C3=C(C=CC(=C3O)C4=C(C5=C(C=C4)O[C@]6([C@H]([C@H](CC(=O)C6=C5O)C)O)C(=O)OC)O)O[C@@]2([C@H]1O)C(=O)OC)O; structure evidence: NMR [doi:10.1186/s40694-016-0020-z]
- Endocrocin: class Polycyclic polyketide; SMILES CC1=CC2=C(C(=C1C(=O)O)O)C(=O)C3=C(C2=O)C=C(C=C3O)O; structure evidence: Chemical derivatisation [doi:10.1186/s40694-016-0020-z]; database ids pubchem:160483
- Clavorubin: class Polycyclic polyketide; SMILES CC1=C(C(=C2C(=C1)C(=O)C3=C(C2=O)C(=CC(=C3O)O)O)O)C(=O)O; structure evidence: Chemical derivatisation [doi:10.1186/s40694-016-0020-z]; database ids pubchem:5315956, npatlas:NPA016945